A compound

Properties
  Formula: C28H23NO12
  Exact mass: 565.122
  Mol weight: 565.4817

Classification
  Lipids > PK  Polyketides > PK13 Aromatic polyketides > PK1312 Other aromatic polyketides

The compound described above: Pradimicinone II
KEGG compound C06780

Cross-references
  PubChem: 9000
  ChEBI: 8353
  NIKKAJI: J531.136E
